Organism: Rattus norvegicus
Source: CORUM
Purification: coimmunoprecipitation
Reference: PMID 12426384

Subunits (2):
- Rab3a (RAB3A, member RAS oncogene family): Ras-related protein Rab-3A
- Gdi1 (GDP dissociation inhibitor 1): Rab GDP dissociation inhibitor alpha 

Complex: Alpha-GDI-Rab3a complex, cytosolic
While the major pool comprising the cytosolic form of alpha-GDI in the brain is largely found in a complex with Rab3A (PMID:11152757), the authors found that a minor pool of membrane-associated alpha-GDI forms a complex with chaperones present on the synaptic vesicle membrane.
Functions: vesicle fusion; synaptic vesicle recycling; retrograde transport, vesicle recycling within Golgi; synaptic vesicle transport; synaptic vesicle exocytosis; cytoplasm
